Regulated operon: spoIIE
Organism: Bacillus subtilis 168
Source: DBTBS 4.1

Genes; Synonyms; Direction; Genome position; function, COG ID and conserved groups, where given
spoIIE; spoIIK; +; 70538..73021; COG2208TK; spoIIE-BAC
Operon evidence: ND
Reference:
Comments:
Binding factor
Regulation; Location; Absolute position; Binding seq.(cis-element); Experimental evidence
SigA; Promoter; -51:+16; 70458..70524; TTACCTTCTTTTGACAAAATCCTATCTGTGCTTTCGCTATAATGACAGGCAACGAATATAACAGGTG
York K, et al. (1992): PE Guzman P, et al. (1988): S1 DP RG
Spo0A; Positive; -134:-108; 70375..70401; TTTTCATTTTTAGACAACATTCCGGAA
York K, et al. (1992): SDM FT Fujita M, et al. (2005): GS
Spo0A; Positive; -103:-87; 70406..70422; TTTTCATAAACGAATAT
York K, et al. (1992): SDM FT Fujita M, et al. (2005): GS
Spo0A; Positive; -82:-66; 70427..70443; GCAGAAACCGTCGAAGA
York K, et al. (1992): SDM FT Fujita M, et al. (2005): GS
Spo0A; Positive; -48:-28; 70461..70481; CCTTCTTTTGACAAAATCCTA
York K, et al. (1992): SDM FT Fujita M, et al. (2005): GS
